huanglian-jie-du decoction
Rattus norvegicus, Comparative Toxicogenomics Database, MeSH C000605453

Interactions in context:
- [huanglian-jie-du decoction results in increased abundance of Alkaloids] which results in increased phosphorylation of AKT1 protein (PMID 27435384)
- [huanglian-jie-du decoction results in increased abundance of Flavonoids] which results in increased expression of ANG protein (PMID 27435384)
- [huanglian-jie-du decoction results in increased abundance of Iridoids] which results in increased expression of ANG protein (PMID 27435384)
- [huanglian-jie-du decoction results in increased abundance of Iridoids] which results in increased expression of ANG2 protein (PMID 27435384)
- [huanglian-jie-du decoction results in increased abundance of Alkaloids] which results in increased phosphorylation of GSK3B protein (PMID 27435384)
- [huanglian-jie-du decoction results in increased abundance of Alkaloids] which results in increased expression of VEGFA protein (PMID 27435384)

Effects on cell and tissue processes:
- [huanglian-jie-du decoction results in increased abundance of Alkaloids] which results in increased cerebral cortex neuron differentiation, in Cerebral Cortex, Neurons (PMID 27435384)
- [huanglian-jie-du decoction results in increased abundance of Iridoids] which results in increased cerebral cortex neuron differentiation, in Cerebral Cortex, Neurons (PMID 27435384)
- [huanglian-jie-du decoction results in increased abundance of Alkaloids] which results in increased neural precursor cell proliferation, in Cerebral Cortex, Neurons (PMID 27435384)
